Metabolic pathway disruptions induced by cadmium exposure and their impact on neurotoxicity and metabolic health
Metabolomic Analysis and Biochemical Profiling of Cadmium-Induced Metabolic Impairment and Its Amelioration by Resveratrol. Kainat Ilyas, et al. Bioengineering (Basel). 2024 Nov;11(11). PMC11592041, F14

Metabolic pathway disruptions induced by cadmium exposure and their impact on neurotoxicity and metabolic health. This figure illustrates the role of cadmium (Cd) exposure in disrupting key metabolic pathways, with a focus on its neurotoxic effects and adverse impacts on metabolic health. Cd exposure leads to significant alterations in the Krebs cycle, affecting amino acids such as phenylalanine, tryptophan, asparagine, arginine, and histidine, which play essential roles in cellular energy production and metabolism. These disruptions may impair cellular respiration and metabolic efficiency, ultimately influencing overall energy balance. Cd also exerts toxic effects on the tryptophan–kynurenine pathway, redirecting tryptophan metabolism towards increased production of neurotoxic metabolites like quinolinic acid, while reducing levels of neuroprotective metabolites such as kynurenic acid. This imbalance can contribute to neurotoxicity, as quinolinic acid is associated with neuroinflammatory and excitotoxic effects. The pathway’s altered metabolite profile reflects Cd’s neurotoxic potential, which poses risks to neural health and cognitive function. In the urea cycle, Cd exposure impacts the body’s ability to detoxify ammonia, leading to an increase in urea levels. Disruptions in the urea cycle also affect nitric oxide synthesis, potentially compromising vascular and immune functions. Cd further interferes with histamine metabolism by disrupting the conversion of histidine to histamine. This disturbance is partially attributed to Cd’s interference with essential metals like magnesium (Mg) and zinc (Zn), which are critical for immune response regulation. Reduced histamine levels may impair immune response, increasing susceptibility to infections and inflammatory diseases. Lastly, Cd exposure has significant effects on lipid metabolism, particularly through disruptions in sphingolipid and ceramide pathways. Elevated levels of sphingomyelin (SM) and ceramide are associated with insulin resistance and T2DM, suggesting that Cd exposure may contribute to metabolic disorders. By affecting multiple pathways, Cd exposure not only increases neurotoxic risk but also interferes with metabolic processes that are crucial for maintaining health. This figure underscores Cd’s pervasive impact on metabolic and immune health, highlighting the importance of mitigating exposure to this toxic metal

Candidate Homo sapiens genes, from OCR of the figure and alias matching: BRCA2, FANCD2, PSEN1, ATP8A2, WDTC1, SMS, RAI1, NEUROD1, HNF1B, NOS1, NOS2, NOS3
